Ergocalciferol
Organism: Homo sapiens

Receptors in cell-cell communication lists:
- VDR (Vitamin D3 receptor): listed by MetaLinksDB; metabolite binding; score 942; metabolite activation